EC 3.6.1.23: dUTP diphosphatase (BRENDA) (part 1 of 12)
Reaction: dUTP + H2O = dUMP + diphosphate
Class: Hydrolases > Acting on acid anhydrides > In phosphorus-containing anhydrides
Synonyms: More, desoxyuridine-triphosphatase, dUTPase, desoxyuridine 5'-triphosphate nucleotidohydrolase, desoxyuridine 5'-triphosphatase, dUTP pyrophosphatase, P18, PIP4, DCD-DUT, dUTPase-dUDPase, deoxyuridine 5'-triphosphate nucleotide hydrolase, DURP, dUTPase-related protein, deoxyuridine triphosphate nucleotidohydrolase, deoxyuridine 5'-triphosphate nucleotidohydrolase, DUT-N, deoxyuridine 50-triphosphate nucleotidohydrolase, dUTPae, DUT, deoxyuridine nucleotidohydrolase, deoxyuridine 5'-triphosphate pyrophosphatase, deoxyuridine triphosphatase, dCTP deaminase:dUTPase, deoxyuridine-triphosphate pyrophosphatase, dUTP nucleotidohydrolase, YosS, YncF, dCTP deaminase-dUTPase, deoxyuridine 5'-triphosphate, deoxyuridine 5’-triphosphate nucleotidohydrolase, DUT1, deoxyuridine-5'-triphosphate nucleotidohydrolase, Tb927.7.5160, U45, ORF 54, ORF8, STSV2_30, Pr95, E165R, deoxyuridine triphosphate pyrophosphatase
BRENDA pathways: purine metabolism; pyrimidine metabolism
KEGG pathways: Purine metabolism; Pyrimidine metabolism
MetaCyc pathways: dZTP biosynthesis; pyrimidine deoxyribonucleotides de novo biosynthesis I; pyrimidine deoxyribonucleotides de novo biosynthesis II; pyrimidine deoxyribonucleotides de novo biosynthesis III; pyrimidine deoxyribonucleotides dephosphorylation; superpathway of pyrimidine deoxyribonucleotides de novo biosynthesis (E. coli); tunicamycin biosynthesis

Protein:
- Mus musculus, Bacillus subtilis, Escherichia coli, Homo sapiens, Rattus norvegicus, Human alphaherpesvirus 1, Human gammaherpesvirus 4, Drosophila melanogaster, Human alphaherpesvirus 2, equine infectious anemia virus, feline immunodeficiency virus, Leishmania major, Vaccinia virus, Trypanosoma cruzi, human endogenous retrovirus, mouse mammary tumor virus, Allium cepa, Saccharomyces cerevisiae, Campylobacter jejuni, Leishmania donovani, Plasmodium falciparum, Paramecium bursaria Chlorella virus 1, Staphylococcus aureus, Chlorella virus, Chlorella virus IL-3A, Methanocaldococcus jannaschii, Human alphaherpesvirus 3, Dugesia ryukyuensis, Aeromonas hydrophila, Aeromonas hydrophila ATCC 7966, Escherichia coli ATCC 25922, no activity in Staphylococcus aureus strain RN450, bovine immunodeficiency virus, Caenorhabditis elegans, Caprine arthritis encephalitis virus, Human endogenous retrovirus K, Human gammaherpesvirus 8, Jembrana disease virus, Mason-Pfizer monkey virus, Murid gammaherpesvirus 4, Mycobacterium tuberculosis, Fowl adenovirus 9 [Grindey 1971, Price 1975, Shlomai 1978, Williams 1979, Wist 1979, Taylor 1980, Hokari 1982, Ingraham 1982, Lundberg 1983, Caradonna 1984, Williams 1984b, Williams 1985b, Giroir 1987, Williams 1987, Hokari 1987, El-Hajj 1988, Dauter 1999, Prasad 1996, Larsson 1996a, Camacho 2000, Larsson 1996b, Roseman 1996, Bernier-Villamor 1999, Nord 1997, Harris 1999]
- further papers [McIntosh 1992, Shao 1997, Wagaman 1993, Bjoernberg 1996, Pardo 1990, Bergman 1998, Han 2001, Persson 2001, Bernier-Villamor 2002, Takacs 2004, Kovari 2004a, Moroz 2004, Mustafi 2003, Hidalgo-Zarco 2001, Harkiolaki 2004, Dominguez-Perez 2004, Nguyen 2005, Nguyen 2006, Zhang 2005, Galperin 2006, Kovari 2004b, Romeike 2005, Wu 2006, Stout 2004, Whittingham 2005]
- further papers [Tarbouriech 2006, Lankat-Buttgereit 2008, Jiang 2006, McCarthy 2006, Quesada-Soriano 2008, McCarthy 2009, Kawahara 2009, Musso-Buendia 2009, Ariza 2009, Homma 2009, Siggaard 2009, Quesada-Soriano 2010, Takacs 2010, Palmen 2010, Pecsi 2010, Hampton 2013, Ariza 2014, Alam 2019, Benedek 2018, Kerepesi 2016, Zang 2018, Hizi 2015, Nyiri 2018, Deng 2017, Deng 2016]
- B; Escherichia coli, Escherichia coli B / ATCC 11303 [Bertani 1963]
- B-PG9; Acholeplasma laidlawii, Acholeplasma laidlawii B-PG9 [Williams 1984a, Williams 1985a]
- DURP gene, several different virus of the alpha-, beta-, and gammaherpesviridae, e.g. HSV-1, HHV-8, or HCMV, overview; Herpesviridae sp. [Davison 2005]
- HSV-1-induced dUTPase and KB dUTPase; Homo sapiens [Williams 1984b]
- M-PMV, a beta-retrovirus; Mason-Pfizer monkey virus [Barabas 2006]
- R2; Escherichia coli, Escherichia coli R2 [Greenberg 1962]
- RGV, an iridovirus pathogenic in the pig frog; Rana grylio iridovirus [Zhao 2007]
- WSSV, ORF wsv112 or gene wdut; Shrimp white spot syndrome virus [Liu 2005]
- after infection with herpes simplex type 1 virus a distinct species of dUTPase is induced in HeLa S3 cells; Homo sapiens [Caradonna 1984]
- gene DUT; Streptococcus mutans [Li 2009]
- gene DUT with T49 and E248; Trypanosoma brucei, Trypanosoma brucei 427 [Castillo-Acosta 2008]
- gene yosS; Spbetavirus SPbeta [Persson 2005]
- genes yncF and yosS; Bacillus subtilis [Li 2009]
- of sheep; Visna-maedi virus [Hizi 2015]
- overproducing strain; Escherichia coli, Escherichia coli overproducing [Hoffmann 1987]
- subsp. mycoides; Mycoplasma mycoides [Neale 1983]
- two dUTPase isozymes; Drosophila melanogaster [Muha 2009]
- two isozymes; Drosophila melanogaster [Bekesi 2004]
- 158a (O71028) (Sulfolobus islandicus rod-shaped virus SIRV); Sulfolobus islandicus rod-shaped virus 1 [Prangishvili 1998]
- A4ZF98; Dubowvirus dv80alpha [Tormo-Mas 2013]
- dcd (A7J1X3); Thermococcus onnurineus [Cho 2007]
- dcd (Q57872); Methanocaldococcus jannaschii [Huffman 2003]
- dcd (Q6T180); Pyrococcus woesei, Pyrococcus woesei DSM 3773 [Dabrowski 2003]
- dut (A0QW08); Mycolicibacterium smegmatis, Mycolicibacterium smegmatis mc(2)155 / ATCC 700084 [Pecsi 2012]
- DUT (P03195); Human gammaherpesvirus 4 [Freeman 2009]
- dut (P06968); Escherichia coli [Barabas 2004, Kovari 2008, Palmen 2008, Takacs 2009, Benedek 2019, Hizi 2015]
- DUT (P30007); Human betaherpesvirus 6A, Human betaherpesvirus 6A GS [Ariza 2014]
- DUT (P33316); Homo sapiens [Ladner 1996, Kajimoto 2008, Varga 2007, Toth 2007, Vertessy 2009, Takacs 2009, Miyakoshi 2012, Miyahara 2012, Guiomar 2016, Rotoli 2018, Hizi 2015]
- DUT (P33316) (gene DUT; gene DUT); Homo sapiens [Studebaker 2005]
- DUT (P88942); Human gammaherpesvirus 8, Human gammaherpesvirus 8 type M [Ariza 2014]
- dut (P9WNS5); Mycobacterium tuberculosis, Mycobacterium tuberculosis H37Rv [Chan 2004, Galperin 2006, Varga 2008, Helt 2008, Takacs 2010, Pecsi 2010, Ramalho 2011, Pecsi 2012, Nagy 2016]
- DUT (Q9STG6); Arabidopsis thaliana [Bajaj 2007, Inoguchi 2015]
- DUT1 (P33317); Saccharomyces cerevisiae [Tchigvintsev 2011]
- DUT1 (P33317) (several strains, overview, gene DUT1); Saccharomyces cerevisiae [Guillet 2006]
- dUTPase (Q9V3I1); Drosophila melanogaster [Takacs 2009, Merenyi 2010, Horvath 2015]
- Dvir\dUTPase (B4LTG5); Drosophila virilis [Benedek 2016]
- E165R CDS (A0A2X0SE53); African swine fever virus [Li 2019a, Li 2019b]
- gag-pro (O92810); Mason-Pfizer monkey virus [Barabas 2013]
- K9MDK5; Sulfolobus virus STSV2 [Zhu 2014]
- PBANKA_0921300 (A0A509AI86); Plasmodium berghei, Plasmodium berghei ANKA [Kumar 2019]
- Q77J78; white spot syndrome virus [Zang 2018]

References:
[Neale 1983] Neale, G.A.M.; Mitchell, A.; Finch, L.R. Enzymes of pyrimidine deoxyribonucleotide metabolism in Mycoplasma mycoides subsp. mycoides (1983), J. Bacteriol., 156, 1001-1005.
[Greenberg 1962] Greenberg, R.G.; Somerville, R.L. Deoxyuridylate kinase activity and deoxyuridinetriphosphatase in Escherichia coli (1962), Biochemistry, 48, 247-257.
[Bertani 1963] Bertani, L.E.; Haeggmark, A.; Reichard, P. Enzymatic synthesis of deoxyribonucleotides. II. Formation and interconversion of deoxyuridine phosphates (1963), J. Biol. Chem., 238, 3407-3413.
[Grindey 1971] Grindey, G.B.; Nichol, Ch.A. Mammalian deoxyuridine 5-triphosphate pyrophosphatase (1971), Biochim. Biophys. Acta, 240, 180-183.
[Price 1975] Price, A.R.; Frato, J. Bacillus subtilis deoxyuridinetriphosphatase and its bacteriophage PBS2-induced inhibitor (1975), J. Biol. Chem., 250, 8804-8811.
[Shlomai 1978] Shlomai, J.; Kornberg, A. Deoxyuridine triphosphatase of Escherichia coli. Purification, properties, and use as a reagent to reduce uracil incorporation into DNA (1978), J. Biol. Chem., 253, 3305-3312.
[Williams 1979] Williams, M.V.; Cheng, Y. Human deoxyuridine triphosphate nucleotidohydrolase. Purification and characterization of the deoxyuridine triphosphate nucleotidohydrolase from acute lymphocytic leukemia (1979), J. Biol. Chem., 254, 2897-2901.
[Wist 1979] Wist, E. Partial purification of deoxyuridine triphosphate nucleotidohydrolase and its effect on DNA synthesis in isolated HeLa cell nuclei (1979), Biochim. Biophys. Acta, 565, 98-106.
[Taylor 1980] Taylor, A.F.; Siliciano, P.G.; Weiss, B. Cloning of the dut (deoxyuridine triphosphatase) gene of Escherichia coli (1980), Gene, 9, 321-336.
[Hokari 1982] Hokari, S.; Sakagishi, Y.; Tsukada, K. Enhanced activity of deoxyuridine 5'-triphosphatase in regenerating rat liver (1982), Biochem. Biophys. Res. Commun., 108, 95-101.
[Ingraham 1982] Ingraham, H.A.; Goulian, M. Deoxyuridine triphosphatase: a potential site of interaction with pyrimidine nucleotide analogues (1982), Biochem. Biophys. Res. Commun., 109, 746-752.
[Lundberg 1983] Lundberg, L.G.; Karlstroem, O.H.; Nyman, P.O.; Neuhard, J. Isolation and characterization of the dut gene of Escherichia coli. I. Cloning in thermoinducible plasmids (1983), Gene, 22, 115-126.
[Caradonna 1984] Caradonna, S.J.; Adamkiewicz, D.M. Purification and properties of the deoxyuridine triphosphate nucleotidohydrolase enzyme derived from HeLa S3 cells. Comparison to a distinct dUTP nucleotidohydrolase induced in herpes simplex virus-infected HeLa S3 cells (1984), J. Biol. Chem., 259, 5459-5464.
[Williams 1984a] Williams, M.V.; Pollack, J.D. Purification and characterization of a dUTPase from Acholeplasma laidlawii B-PG9 (1984), J. Bacteriol., 159, 278-282.
[Williams 1984b] Williams, M.V. Deoxyuridine triphosphate nucleotidohydrolase induced by herpes simplex virus type 1. Purification and characterization of induced enzyme (1984), J. Biol. Chem., 259, 10080-10084.
[Williams 1985a] Williams, M.V.; Pollack, J.D. Pyrimidine deoxyribonucleotide metabolism in Acholeplasma laidlawii B-PG9 (1985), J. Bacteriol., 161, 1029-1033.
[Williams 1985b] Williams, M.V.; Holliday, J.; Glaser, R. Induction of a deoxyuridine triphosphate nucleotidohydrolase activity in Epstein-Barr virus-infected cells (1985), Virology, 142, 326-333.
[Giroir 1987] Giroir, L.E.; Deutsch, W.A. Drosophila deoxyuridine triphosphatase. Purification and characterization (1987), J. Biol. Chem., 262, 130-134.
[Williams 1987] Williams, M.V.; Parris, D.S. Characterization of a herpes simplex virus type 2 deoxyuridine triphosphate nucleotidohydrolase and mapping of a gene conferring type specificity for the enzyme (1987), Virology, 156, 282-292.
[Hoffmann 1987] Hoffmann, I.; Widstroem, J.; Zeppezauer, M.; Nyman, P.O. Overproduction and large-scale preparation of deoxyuridine triphosphate nucleotidohydrolase from Escherichia coli (1987), Eur. J. Biochem., 164, 45-51.
[Hokari 1987] Hokari, S.; Sakagishi, Y. Purification and characterization of deoxyuridine triphosphate nucleotidohydrolase from anemic rat spleen: a trimer composition of the enzyme protein (1987), Arch. Biochem. Biophys., 253, 350-356.
[El-Hajj 1988] El-Hajj, H.H.; Zhang, H.; Weiss, B. Lethality of a dut (deoxyuridine triphosphatase) mutation in Escherichia coli (1988), J. Bacteriol., 170, 1069-1075.
[Dauter 1999] Dauter, Z.; Persson, R.; Rosengren, A.M.; Nyman, P.O.; Wilson, K.S.; Cedergren-Zeppezauer, E.S. Crystal structure of UTPase from equine infectious anaemia virus: active site metal binding in a substrate analogue complex (1999), J. Mol. Biol., 15, 655-673.
[Prasad 1996] Prasad, G.S.; McRhee, D.E.; Laco, G.S.; Hasselkus-Light, C.; Elder, J.H.; Stout, C.D. Crystal structure of dUTP pyrophosphatase from feline immunodeficiency virus (1996), Protein Sci., 5, 2429-2437.
[Larsson 1996a] Larsson, G.; Svensson, L.A.; Nyman, P.O. Crystal structure of the Escherichia coli dUTP in complex with a substrate analogue (dUDP) (1996), Nature Struct. Biol., 3, 532-538.
[Camacho 2000] Camacho, A.; Hilgado-Zarco, F.; Bernier-Villamor, V.; Ruiz-PeæRez, L.M.; Gonzalez-Pacanowska, D. Properties of Leishmania major dUTP nucleotidohydrolase, a distinct nucleotide-hydrolysing enzyme in kinetoplastids (2000), Biochem. J., 346, 163-168.
[Larsson 1996b] Larsson, G.; Nyman, P.O.; Kvassman, J.O. Kinetic characterization of dUTPase from Escherichia coli (1996), J. Biol. Chem., 271, 24010-24016.
[Roseman 1996] Roseman, N.A.; Evans, R.K.; Mayer, E.L.; Rossi, M.A.; Slabaugh, M.B. Purification and characterization of the vaccinia virus deoxyuridine triphosphatase expressed in Escherichia coli (1996), J. Biol. Chem., 271, 23506-23511.
[Ladner 1996] Ladner, R.D.; McNulty, D.E.; Carr, S.A.; Roberts, G.D.; Caradonna, S.J. Characterization of distinct nuclear and mitochondrial forms of human deoxyuridine triphosphate nucleotidohydrolase (1996), J. Biol. Chem., 271, 7745-7751.
[Bernier-Villamor 1999] Bernier-Villamor, V.; Camacho, A; Gonzalez-Pacanowska, D.; Cedergren-Zeppezauer, E.; Antson, A.; Wilson, K.S. Crystallization and preliminary X-ray diffraction of Trypanosoma cruzi dUTPase (1999), Acta Crystallogr. Sect. D, 55, 528-530.
[Nord 1997] Nord, J.; Larsson, G.;Kvassman, J.O.; Rosengren, A.M.; Nyman, P.O. dUTPase from the retrovirus equine infectious anemia virus: specificity, turnover and inhibition (1997), FEBS Lett., 414, 271-274.
[Harris 1999] Harris, J.M.; McIntosh, E.M.; Muscat, G.E.O. Structure/function analysis of a dUTPase: catalytic mechanism of a potential chemotherapeutic target (1999), J. Mol. Biol., 288, 275-287.
[McIntosh 1992] McIntosh, E.M.; Ager, D.D.; Gadsen, M.H.; Haynes, R.H. Human dUTP pyrophosphatase: cDNA sequence and potential biological importance of the enzyme (1992), Proc. Natl. Acad. Sci. USA, 89, 8020-8024.
[Shao 1997] Shao, H.; Robek, M.D.; Threadgill, D.S.; Mankowski, L.S.; Cameron , C.E.; Fuller, F.J.; Payne, S.L. Characterization and mutational studies of equine infectious anemia virus dUTPase (1997), Biochim. Biophys. Acta, 1339, 181-191.
[Wagaman 1993] Wagaman, P.C.; Hasselkus-Light, C.S.; Henson, M.; Lerner, D.L.; Phillips, T.R.; Elder, J.H. Molecular cloning and characterization of deoxyuridine triphosphatase from feline immunodeficiency virus (FIV) (1993), Virology, 196, 451-457.
[Prangishvili 1998] Prangishvili, D.; Klenk, H.P.; Jacobs, G.; Schmiechen, A.; Hanselmann, C.; Holz, I.; Zillig, W. Biochemical and phylogenetic characterization of the dUTPase from the archaeal virus SIRV (1998), J. Biol. Chem., 273, 6024-6029.
[Bjoernberg 1996] Bjoernberg, P.; Nyman, P.O. The dUTPases from herpes simplex virus type 1 and mpouse mammary tumour virus are less specific than the Escherichia coli enzyme (1996), J. Gen. Virol., 77, 3107-3111.
[Pardo 1990] Pardo, E.G.; Gutierrez, C Cell cycle-and differentiation stage-dependent variation of dUTPase activity in higher plant cells (1990), Exp. Cell Res., 186, 90-98.
[Bergman 1998] Bergman, A.C.; Nyman, P.O.; Larsson, G. Kinetic properties and stereospecificity of the monomeric dUTPase from herpes simplex virus type 1 (1998), FEBS Lett., 441, 327-330.
[Huffman 2003] Huffman, J.L.; Li, H.; White, R.H.; Tainer, J.A. Structural basis for recognition and catalysis by the bifunctional dCTP deaminase and dUTPase from Methanococcus jannaschii (2003), J. Mol. Biol., 331, 885-896.
[Han 2001] Han, B.W.; Lee, J.Y.; Yang, J.K.; Lee, B.I.; Suh, S.W. Crystallization and preliminary X-ray crystallographic analysis of deoxyuridine triphosphate nucleotidohydrolase from Saccharomyces cerevisiae (2001), Acta Crystallogr. Sect. D, 57, 1147-1149.
[Persson 2001] Persson, R.; Harkiolaki, M.; McGeehan, J.; Wilson, K.S. Crystallization and preliminary crystallographic analysis of deoxyuridine 5'-triphosphate nucleotidohydrolase from Bacillus subtilis (2001), Acta Crystallogr. Sect. D, 57, 876-878.
[Bernier-Villamor 2002] Bernier-Villamor, V.; Camacho, A.; Hidalgo-Zarco, F.; Perez, J.; Ruiz-Perez, L.M.; Gonzalez-Pacanowska, D. Characterization of deoxyuridine 5'-triphosphate nucleotidohydrolase from Trypanosoma cruzi (2002), FEBS Lett., 526, 147-150.
[Takacs 2004] Takacs, E.; Grolmusz, V.K.; Vertessy, B.G. A tradeoff between protein stability and conformational mobility in homotrimeric dUTPases (2004), FEBS Lett., 566, 48-54.
[Kovari 2004a] Kovari, J.; Barabas, O.; Takacs, E.; Bekesi, A.; Dubrovay, Z.; Pongracz, V.; Zagyva, I.; Imre, T.; Szabo, P.; Vertessy, B.G. Altered active site flexibility and a structural metal-binding site in eukaryotic dUTPase: kinetic characterization, folding, and crystallographic studies of the homotrimeric Drosophila enzyme (2004), J. Biol. Chem., 279, 17932-17944.
[Barabas 2004] Barabas, O.; Pongracz, V.; Kovari, J.; Wilmanns, M.; Vertessy, B.G. Structural insights into the catalytic mechanism of phosphate ester hydrolysis by dUTPase (2004), J. Biol. Chem., 279, 42907-42915.
[Chan 2004] Chan, S.; Segelke, B.; Lekin, T.; Krupka, H.; Cho, U.S.; Kim, M.Y.; So, M.; Kim, C.Y.; Naranjo, C.M.; Rogers, Y.C.; Park, M.S.; Waldo, G.S.; Pashkov, I.; Cascio, D.; Perry, J.L.; Sawaya, M.R. Crystal structure of the Mycobacterium tuberculosis dUTPase: insights into the catalytic mechanism (2004), J. Mol. Biol., 341, 503-517.
[Moroz 2004] Moroz, O.V.; Harkiolaki, M.; Galperin, M.Y.; Vagin, A.A.; Gonzalez-Pacanowska, D.; Wilson, K.S. The crystal structure of a complex of Campylobacter jejuni dUTPase with substrate analogue sheds light on the mechanism and suggests the "basic module" for dimeric d(C/U)TPases (2004), J. Mol. Biol., 342, 1583-1597.
[Mustafi 2003] Mustafi, D.; Bekesi, A.; Vertessy, B.G.; Makinen, M.W. Catalytic and structural role of the metal ion in dUTP pyrophosphatase (2003), Proc. Natl. Acad. Sci. USA, 100, 5670-5675.
[Hidalgo-Zarco 2001] Hidalgo-Zarco, F.; Camacho, A.G.; Bernier-Villamor, V.; Nord, J.; Ruiz-Perez, L.M.; Gonzalez-Pacanowska, D. Kinetic properties and inhibition of the dimeric dUTPase-dUDPase from Leishmania major (2001), Protein Sci., 10, 1426-1433.
[Harkiolaki 2004] Harkiolaki, M.; Dodson, E.J.; Bernier-Villamor, V.; Turkenburg, J.P.; Gonzalez-Pacanowska, D.; Wilson, K.S. The crystal structure of Trypanosoma cruzi dUTPase reveals a novel dUTP/dUDP binding fold (2004), Structure, 12, 41-53.
[Barabas 2006] Barabas, O.; Nemeth, V.; Vertessy, B.G. Crystallization and preliminary X-ray studies of dUTPase from Mason-Pfizer monkey retrovirus (2006), Acta Crystallogr. Sect. F, F62, 399-401.
[Studebaker 2005] Studebaker, A.W.; Lafuse, W.P.; Kloesel, R.; Williams, M.V. Modulation of human dUTPase using small interfering RNA (2005), Biochem. Biophys. Res. Commun., 327, 306-310.
[Dominguez-Perez 2004] Dominguez-Perez, I.; Tellez-Sanz, R.; Leal, I.; Ruiz-Perez, L.M.; Gonzalez-Pacanowska, D.; Garcia-Fuentes, L. Calorimetric determination of thermodynamic parameters of 2-dUMP binding to Leishmania major dUTPase (2004), Biochim. Biophys. Acta, 1702, 33-40.
[Bekesi 2004] Bekesi, A.; Zagyva, I.; Hunyadi-Gulyas, E.; Pongracz, V.; Kovari, J.; Nagy, A.O.; Erdei, A.; Medzihradszky, K.F.; Vertessy, B.G. Developmental regulation of dUTPase in Drosophila melanogaster (2004), J. Biol. Chem., 279, 22362-22370.
[Nguyen 2005] Nguyen, C.; Kasinathan, G.; Leal-Cortijo, I.; Musso-Buendia, A.; Kaiser, M.; Brun, R.; Ruiz-Perez, L.M.; Johansson, N.G.; Gonzalez-Pacanowska, D.; Gilbert, I.H. Deoxyuridine triphosphate nucleotidohydrolase as a potential antiparasitic drug target (2005), J. Med. Chem., 48, 5942-5954.
[Nguyen 2006] Nguyen, C.; Ruda, G.F.; Schipani, A.; Kasinathan, G.; Leal, I.; Musso-Buendia, A.; Kaiser, M.; Brun, R.; Ruiz-Perez, L.M.; Sahlberg, B.L.; Johansson, N.G.; Gonzalez-Pacanowska, D.; Gilbert, I.H. Acyclic nucleoside analogues as inhibitors of Plasmodium falciparum dUTPase (2006), J. Med. Chem., 49, 4183-4195.
[Davison 2005] Davison, A.J.; Stow, N.D. New genes from old: redeployment of dUTPase by herpesviruses (2005), J. Virol., 79, 12880-12892.
[Zhang 2005] Zhang, Y.; Moriyama, H.; Homma, K.; Van Etten, J.L. Chlorella virus-encoded deoxyuridine triphosphatases exhibit different temperature optima (2005), J. Virol., 79, 9945-9953.
[Galperin 2006] Galperin, M.Y.; Moroz, O.V.; Wilson, K.S.; Murzin, A.G. House cleaning, a part of good housekeeping (2006), Mol. Microbiol., 59, 5-19.
[Kovari 2004b] Kovari, J.; Imre, T.; Szabo, P.; Vertessy, B.G. Mechanistic studies of dUTPases (2004), Nucleosides Nucleotides Nucleic Acids, 23, 1475-1479.
[Romeike 2005] Romeike, B.F.; Boeckeler, A.; Kremmer, E.; Sommer, P.; Krick, C.; Graesser, F. Immunohistochemical detection of dUTPase in intracranial tumors (2005), Pathol. Res. Pract., 201, 727-732.
[Persson 2005] Persson, R.; McGeehan, J.; Wilson, K.S. Cloning, expression, purification, and characterisation of the dUTPase encoded by the integrated Bacillus subtilis temperate bacteriophage SPbeta (2005), Protein Expr. Purif., 42, 92-99.
[Wu 2006] Wu, M.; Shen, J.; Zhan, J.; Yu, Y. dUTP pyrophosphatase, its appearance in extracellular compartment may serve as a potential biomarker for N-methyl-N-nitro-N-nitrosoguanidine exposure in mammalian cells (2006), Proteomics, 6, 3001-3007.
[Stout 2004] Stout, C.D. Induced fit, drug design, and dUTPase (2004), Structure, 12, 2-3.
[Whittingham 2005] Whittingham, J.L.; Leal, I.; Nguyen, C.; Kasinathan, G.; Bell, E.; Jones, A.F.; Berry, C.; Benito, A.; Turkenburg, J.P.; Dodson, E.J.; Perez, L.M.; Wilkinson, A.J.; Johansson, N.G.; Brun, R.; Gilbert, I.H.; Pacanowska, D.G.; Wilson, K.S. dUTPase as a platform for antimalarial drug design: structural basis for the selectivity of a class of nucleoside inhibitors (2005), Structure, 13, 329-338.
[Tarbouriech 2006] Tarbouriech, N.; Buisson, M.; Seigneurin, J.; Cusack, S.; Burmeister, W.P. The monomeric dUTPase from Epstein-Barr virus mimics trimeric dUTPases (2006), Structure, 14, 623.
[Liu 2005] Liu, X.; Yang, F. Identification and function of a shrimp white spot syndrome virus (WSSV) gene that encodes a dUTPase (2005), Virus Res., 110, 21-30.
[Zhao 2007] Zhao, Z.; Ke, F.; Gui, J.; Zhang, Q. Characterization of an early gene encoding for dUTPase in Rana grylio virus (2007), Virus Res., 123, 128-137.
[Bajaj 2007] Bajaj, M.; Moriyama, H. Purification, crystallization and preliminary crystallographic analysis of deoxyuridine triphosphate nucleotidohydrolase from Arabidopsis thaliana (2007), Acta Crystallogr. Sect. F, 63, 409-411.
[Lankat-Buttgereit 2008] Lankat-Buttgereit, B.; Lenschen, B.; Schmidt, H.; Goeke, R. The action of Pdcd4 may be cell type specific: evidence that reduction of dUTPase levels might contribute to its tumor suppressor activity in Bon-1 cells (2008), Apoptosis, 13, 157-164.
[Varga 2008] Varga, B.; Barabas, O.; Takacs, E.; Nagy, N.; Nagy, P.; Vertessy, B.G. Active site of mycobacterial dUTPase: structural characteristics and a built-in sensor (2008), Biochem. Biophys. Res. Commun., 373, 8-13.
[Kajimoto 2008] Kajimoto, S.; Horie, M.; Manabe, H.; Masuda, Y.; Shibayama-Imazu, T.; Nakajo, S.; Gong, X.F.; Obama, T.; Itabe, H.; Nakaya, K. A tyrosine kinase inhibitor, beta-hydroxyisovalerylshikonin, induced apoptosis in human lung cancer DMS114 cells through reduction of dUTP nucleotidohydrolase activity (2008), Biochim. Biophys. Acta, 1782, 41-50.
[Jiang 2006] Jiang, Y.L.; Chung, S.; Krosky, D.J.; Stivers, J.T. Synthesis and high-throughput evaluation of triskelion uracil libraries for inhibition of human dUTPase and UNG2 (2006), Bioorg. Med. Chem., 14, 5666-5672.
[McCarthy 2006] McCarthy, O.K.; Schipani, A.; Buendia, A.M.; Ruiz-Perez, L.M.; Kaiser, M.; Brun, R.; Pacanowska, D.G.; Gilbert, I.H. Design, synthesis and evaluation of novel uracil amino acid conjugates for the inhibition of Trypanosoma cruzi dUTPase (2006), Bioorg. Med. Chem. Lett., 16, 3809-3812.
[Varga 2007] Varga, B.; Barabas, O.; Kovari, J.; Toth, J.; Hunyadi-Gulyas, E.; Klement, E.; Medzihradszky, K.F.; Toelgyesi, F.; Fidy, J.; Vertessy, B.G. Active site closure facilitates juxtaposition of reactant atoms for initiation of catalysis by human dUTPase (2007), FEBS Lett., 581, 4783-4788.
[Toth 2007] Toth, J.; Varga, B.; Kovacs, M.; Malnasi-Csizmadia, A.; Vertessy, B.G. Kinetic mechanism of human dUTPase, an essential nucleotide pyrophosphatase enzyme (2007), J. Biol. Chem., 282, 33572-33582.
[Helt 2008] Helt, S.S.; Thymark, M.; Harris, P.; Aagaard, C.; Dietrich, J.; Larsen, S.; Willemoes, M. Mechanism of dTTP inhibition of the bifunctional dCTP deaminase:dUTPase encoded by Mycobacterium tuberculosis (2008), J. Mol. Biol., 376, 554-569.
[Cho 2007] Cho, Y.; Lee, H.S.; Kim, Y.J.; Kang, S.G.; Kim, S.J.; Lee, J.H. Characterization of a dUTPase from the hyperthermophilic archaeon Thermococcus onnurineus NA1 and its application in polymerase chain reaction amplification (2007), Mar. Biotechnol., 9, 450-458.
[Guillet 2006] Guillet, M.; Van Der Kemp, P.A.; Boiteux, S. dUTPase activity is critical to maintain genetic stability in Saccharomyces cerevisiae (2006), Nucleic Acids Res., 34, 2056-2066.
[Kovari 2008] Kovari, J.; Barabas, O.; Varga, B.; Bekesi, A.; Toelgyesi, F.; Fidy, J.; Nagy, J.; Vertessy, B.G. Methylene substitution at the alpha-beta bridging position within the phosphate chain of dUDP profoundly perturbs ligand accommodation into the dUTPase active site (2008), Proteins, 71, 308-319.
[Vertessy 2009] Vertessy, B.G.; Toth, J. Keeping uracil out of DNA: physiological role, structure and catalytic mechanism of dUTPases (2009), Acc. Chem. Res., 42, 97-106.
[Li 2009] Li, G.L.; Wang, J.; Li, L.F.; Su, X.D. Crystallization and preliminary X-ray analysis of three dUTPases from Gram-positive bacteria (2009), Acta Crystallogr. Sect. F, 65, 339-342.
[Muha 2009] Muha, V.; Zagyva, I.; Venkei, Z.; Szabad, J.; Vertessy, B.G. Nuclear localization signal-dependent and -independent movements of Drosophila melanogaster dUTPase isoforms during nuclear cleavage (2009), Biochem. Biophys. Res. Commun., 381, 271-275.
[Palmen 2008] Palmen, L.G.; Becker, K.; Buelow, L.; Kvassman, J.O. A double role for a strictly conserved serine: further insights into the dUTPase catalytic mechanism (2008), Biochemistry, 47, 7863-7874.
[Quesada-Soriano 2008] Quesada-Soriano, I.; Leal, I.; Casas-Solvas, J.M.; Vargas-Berenguel, A.; Baron, C.; Ruiz-Perez, L.M.; Gonzalez-Pacanowska, D.; Garcia-Fuentes, L. Kinetic and thermodynamic characterization of dUTP hydrolysis by Plasmodium falciparum dUTPase (2008), Biochim. Biophys. Acta, 1784, 1347-1355.
[McCarthy 2009] McCarthy, O.; Musso-Buendia, A.; Kaiser, M.; Brun, R.; Ruiz-Perez, L.M.; Johansson, N.G.; Pacanowska, D.G.; Gilbert, I.H. Design, synthesis and evaluation of novel uracil acetamide derivatives as potential inhibitors of Plasmodium falciparum dUTP nucleotidohydrolase (2009), Eur. J. Med. Chem., 44, 678-688.
[Takacs 2009] Takacs, E.; Barabas, O.; Petoukhov, M.V.; Svergun, D.I.; Vertessy, B.G. Molecular shape and prominent role of beta-strand swapping in organization of dUTPase oligomers (2009), FEBS Lett., 583, 865-871.
[Castillo-Acosta 2008] Castillo-Acosta, V.M.; Estevez, A.M.; Vidal, A.E.; Ruiz-Perez, L.M.; Gonzalez-Pacanowska, D. Depletion of dimeric all-alpha dUTPase induces DNA strand breaks and impairs cell cycle progression in Trypanosoma brucei (2008), Int. J. Biochem. Cell Biol., 40, 2901-2913.
[Kawahara 2009] Kawahara, A.; Akagi, Y.; Hattori, S.; Mizobe, T.; Shirouzu, K.; Ono, M.; Yanagawa, T.; Kuwano, M.; Kage, M. Higher expression of deoxyuridine triphosphatase (dUTPase) may predict the metastasis potential of colorectal cancer (2009), J. Clin. Pathol., 62, 364-369.
[Musso-Buendia 2009] Musso-Buendia, J.A.; Vidal, A.E.; Kasinthan, G.; Nguyen, C.; Carrero-Lerida, J.; Ruiz-Perez, L.M.; Wilson, K.; Johansson, N.G.; Gilbert, I.H.; Gonzalez-Pacanowska, D. Kinetic properties and inhibition of the dimeric dUTPase-dUDPase from Campylobacter jejuni (2009), J. Enzyme Inhib. Med. Chem., 24, 111-116.
[Ariza 2009] Ariza, M.E.; Glaser, R.; Kaumaya, P.T.; Jones, C.; Williams, M.V. The EBV-encoded dUTPase activates NF-kappa B through the TLR2 and MyD88-dependent signaling pathway (2009), J. Immunol., 182, 851-859.
[Homma 2009] Homma, K.; Moriyama, H. Crystallization and crystal-packing studies of Chlorella virus deoxyuridine triphosphatase (2009), Acta Crystallogr. Sect. F, 65, 1030-1034.
[Siggaard 2009] Siggaard, J.H.; Johansson, E.; Vognsen, T.; Helt, S.S.; Harris, P.; Larsen, S.; Willemoes, M. Concerted bifunctionality of the dCTP deaminase-dUTPase from Methanocaldococcus jannaschii: a structural and pre-steady state kinetic analysis (2009), Arch. Biochem. Biophys., 490, 42-49.
[Quesada-Soriano 2010] Quesada-Soriano, I.; Casas-Solvas, J.M.; Recio, E.; Ruiz-Perez, L.M.; Vargas-Berenguel, A.; Gonzalez-Pacanowska, D.; Garcia-Fuentes, L. Kinetic properties and specificity of trimeric Plasmodium falciparum and human dUTPases (2010), Biochimie, 92, 178-186.
[Merenyi 2010] Merenyi, G.; Konya, E.; Vertessy, B.G. Drosophila proteins involved in metabolism of uracil-DNA possess different types of nuclear localization signals (2010), FEBS J., 277, 2142-2156.
[Takacs 2010] Takacs, E.; Nagy, G.; Leveles, I.; Harmat, V.; Lopata, A.; Toth, J.; Vertessy, B.G. Direct contacts between conserved motifs of different subunits provide major contribution to active site organization in human and mycobacterial dUTPases (2010), FEBS Lett., 584, 3047-3054.
[Freeman 2009] Freeman, L.; Buisson, M.; Tarbouriech, N.; Van der Heyden, A.; Labbe, P.; Burmeister, W.P. The flexible motif V of Epstein-Barr virus deoxyuridine 5'-triphosphate pyrophosphatase is essential for catalysis (2009), J. Biol. Chem., 284, 25280-25289.
[Palmen 2010] Palmen, L.G.; Kvassman, J.O. Differential inhibition of homotrimeric dUTPases by the 3-azido derivative of dideoxy-UTP (2010), J. Enzyme Inhib. Med. Chem., 25, 146-150.
[Pecsi 2010] Pecsi, I.; Leveles, I.; Harmat, V.; Vertessy, B.G.; Toth, J. Aromatic stacking between nucleobase and enzyme promotes phosphate ester hydrolysis in dUTPase (2010), Nucleic Acids Res., 38, 7179-7186.
[Tchigvintsev 2011] Tchigvintsev, A.; Singer, A.U.; Flick, R.; Petit, P.; Brown, G.; Evdokimova, E.; Savchenko, A.; Yakunin, A.F. Structure and activity of the Saccharomyces cerevisiae dUTP pyrophosphatase DUT1, an essential housekeeping enzyme (2011), Biochem. J., 437, 243-253.
[Ramalho 2011] Ramalho, T.C.; Caetano, M.S.; Josa, D.; Luz, G.P.; Freitas, E.A.; da Cunha, E.F. Molecular modeling of Mycobacterium tuberculosis dUTpase: docking and catalytic mechanism studies (2011), J. Biomol. Struct. Dyn., 28, 907-917.
[Miyakoshi 2012] Miyakoshi, H.; Miyahara, S.; Yokogawa, T.; Chong, K.T.; Taguchi, J.; Endoh, K.; Yano, W.; Wakasa, T.; Ueno, H.; Takao, Y.; Nomura, M.; Shuto, S.; Nagasawa, H.; Fukuoka, M. Synthesis and discovery of N-carbonylpyrrolidine- or N-sulfonylpyrrolidine-containing uracil derivatives as potent human deoxyuridine triphosphatase inhibitors (2012), J. Med. Chem., 55, 2960-2969.
[Miyahara 2012] Miyahara, S.; Miyakoshi, H.; Yokogawa, T.; Chong, K.T.; Taguchi, J.; Muto, T.; Endoh, K.; Yano, W.; Wakasa, T.; Ueno, H.; Takao, Y.; Fujioka, A.; Hashimoto, A.; Itou, K.; Yamamura, K.; Nomura, M.; Nagasawa, H.; Shuto, S.; Fukuoka, M. Discovery of highly potent human deoxyuridine triphosphatase inhibitors based on the conformation restriction strategy (2012), J. Med. Chem., 55, 5483-5496.
[Pecsi 2012] Pecsi, I.; Hirmondo, R.; Brown, A.C.; Lopata, A.; Parish, T.; Vertessy, B.G.; Toth, J. The dUTPase enzyme is essential in Mycobacterium smegmatis (2012), PLoS ONE, 7, e37461.
[Dabrowski 2003] Dabrowski, S.; Kiaer Ahring, B. Cloning, expression, and purification of the His6-tagged hyper-thermostable dUTPase from Pyrococcus woesei in Escherichia coli: application in PCR (2003), Protein Expr. Purif., 31, 72-78.
[Hampton 2013] Hampton, S.E.; Schipani, A.; Bosch-Navarrete, C.; Recio, E.; Kaiser, M.; Kahnberg, P.; Gonzalez-Pacanowska, D.; Johansson, N.G.; Gilbert, I.H. Investigation of acyclic uridine amide and 5-amido nucleoside analogues as potential inhibitors of the Plasmodium falciparum dUTPase (2013), Bioorg. Med. Chem., 21, 5876-5885.
[Zhu 2014] Zhu, G.; Wei, Y.; Zhang, Q.; Ji, X.; Lin, L. Expression and enzyme activity of Sulfolobus virus dUTPase gene (2014), Chin. J. Appl. Environ. Biol., 20, 712-716.
[Horvath 2015] Horvath, A.; Batki, J.; Henn, L.; Lukacsovich, T.; Rona, G.; Erdelyi, M.; Vertessy, B.G. dUTPase expression correlates with cell division potential in Drosophila melanogaster (2015), FEBS J., 282, 1998-2013.
[Ariza 2014] Ariza, M.; Glaser, R.; Williams, M. Human herpesviruses-1 encoded dUTPases: A family of proteins that modulate dendritic cell function and innate immunity (2014), Front. Microbiol., 5, 504.
[Tormo-Mas 2013] Tormo-Mas, M.A.; Donderis, J.; Garcia-Caballer, M.; Alt, A.; Mir-Sanchis, I.; Marina, A.; Penades, J.R. Phage dUTPases control transfer of virulence genes by a proto-oncogenic G protein-like mechanism (2013), Mol. Cell, 49, 947-958.
[Barabas 2013] Barabas, O.; Nemeth, V.; Bodor, A.; Perczel, A.; Rosta, E.; Kele, Z.; Zagyva, I.; Szabadka, Z.; Grolmusz, V.I.; Wilmanns, M.; Vertessy, B.G. Catalytic mechanism of ?-phosphate attack in dUTPase is revealed by X-ray crystallographic snapshots of distinct intermediates, 31P-NMR spectroscopy and reaction path modelling (2013), Nucleic Acids Res., 41, 10542-10555.
[Guiomar 2016] Guiomar, P.; Andras, H.; Beata, G.; Luis, M.; Dolores, G.; Requena, C.; Vidal, A. The nucleotidohydrolases DCTPP1 and dUTPase are involved in the cellular response to decitabine (2016), Biochem. J., 473, 2635-2643 .
[Benedek 2019] Benedek, A.; Temesvary-Kis, F.; Khatanbaatar, T.; Leveles, I.; Suranyi, E.V.; Szabo, J.E.; Wunderlich, L.; Vertessy, B.G. The role of a key amino acid position in species-specific proteinaceous dUTPase inhibition (2019), Biomolecules, 9, 221 .
[Alam 2019] Alam, M.S.; Moriyama, H.; Matsumoto, M. Enzyme kinetics of dUTPase from the planarian Dugesia ryukyuensis (2019), BMC Res. Notes, 12, 163 .
[Inoguchi 2015] Inoguchi, N.; Chaiseeda, K.; Yamanishi, M.; Kim, M.K.; Jang, Y.; Bajaj, M.; Chia, C.P.; Becker, D.F.; Moriyama, H. Structural insights into the mechanism defining substrate affinity in Arabidopsis thaliana dUTPase the role of tryptophan 93 in ligand orientation (2015), BMC Res. Notes, 8, 784 .
[Kumar 2019] Kumar, H.; Kehrer, J.; Singer, M.; Reinig, M.; Santos, J.M.; Mair, G.R.; Frischknecht, F. Functional genetic evaluation of DNA house-cleaning enzymes in the malaria parasite dUTPase and Ap4AH are essential in Plasmodium berghei but ITPase and NDH are dispensable (2019), Expert Opin. Ther. Targets, 23, 251-261 .
[Benedek 2016] Benedek, A.; Horvath, A.; Hirmondo, R.; Ozohanics, O.; Bekesi, A.; Modos, K.; Revesz, A.; Vekey, K.; Nagy, G.N.; Vertessy, B.G. Potential steps in the evolution of a fused trimeric all-beta dUTPase involve a catalytically competent fused dimeric intermediate (2016), FEBS J., 283, 3268-3286 .
[Benedek 2018] Benedek, A.; Poeloeskei, I.; Ozohanics, O.; Vekey, K.; Vertessy, B.G. The Stl repressor from Staphylococcus aureus is an efficient inhibitor of the eukaryotic fruitfly dUTPase (2018), FEBS Open Bio, 8, 158-167 .
[Kerepesi 2016] Kerepesi, C.; Szabo, J.E.; Papp-Kadar, V.; Dobay, O.; Szabo, D.; Grolmusz, V.; Vertessy, B.G. Life without dUTPase (2016), Front. Microbiol., 7, 1768 .
[Nagy 2016] Nagy, G.N.; Suardiaz, R.; Lopata, A.; Ozohanics, O.; Vekey, K.; Brooks, B.R.; Leveles, I.; Toth, J.; Vertessy, B.G.; Rosta, E. Structural characterization of arginine fingers identification of an arginine finger for the pyrophosphatase dUTPases (2016), J. Am. Chem. Soc., 138, 15035-15045 .
[Zang 2018] Zang, K.; Li, F.; Ma, Q. The dUTPase of white spot syndrome virus assembles its active sites in a noncanonical manner (2018), J. Biol. Chem., 293, 1088-1099 .
[Li 2019a] Li, G.; Wang, C.; Yang, M.; Cao, L.; Fu, D.; Liu, X.; Sun, D.; Chen, C.; Wang, Y.; Jia, Z.; Yang, C.; Guo, Y.; Rao, Z. Structural insight into the African swine fever virus dUTPase reveals a novel folding pattern in the dUTPase family (2019), J. Virol., 94, e01698-19 .
[Li 2019b] Li, C.; Chai, Y.; Song, H.; Weng, C.; Qi, J.; Sun, Y.; Gao, G.F. Crystal structure of African swine fever virus dUTPase reveals a potential drug target (2019), mBio, 10, e02483-19 .
[Rotoli 2018] Rotoli, S.M.; Jones, J.L.; Caradonna, S.J. Cysteine residues contribute to the dimerization and enzymatic activity of human nuclear dUTP nucleotidohydrolase (nDut) (2018), Protein Sci., 27, 1797-1809 .
[Hizi 2015] Hizi, A.; Herzig, E. dUTPase the frequently overlooked enzyme encoded by many retroviruses (2015), Retrovirology, 12, 70 .
[Nyiri 2018] Nyiri, K.; Mertens, H.D.T.; Tihanyi, B.; Nagy, G.N.; Kohegyi, B.; Matejka, J.; Harris, M.J.; Szabo, J.E.; Papp-Kadar, V.; Nemeth-Pongracz, V.; Ozohanics, O.; Vekey, K.; Svergun, D.I.; Borysik, A.J.; Vertessy, B.G. Structural model of human dUTPase in complex with a novel proteinaceous inhibitor (2018), Sci. Rep., 8, 4326 .
[Deng 2017] Deng, L.; Griffin, B.D.; Pei, Y.; Leishman, D.; McBey, B.A.; Sharif, S.; Nagy, E. Fowl aviadenovirus 9 dUTPase plays a role in regulation of the host immune response (2017), Viral Immunol., 30, 662-670 .
[Deng 2016] Deng, L.; Qin, X.; Krell, P.; Lu, R.; Sharif, S.; Nagy, E. Characterization and functional studies of fowl adenovirus 9 dUTPase (2016), Virology, 497, 251-261 .